Reaction: (R)-octopamine = (4-hydroxyphenyl)acetaldehyde + NH4(+)
Mass and charge balanced.

The same reaction in each source database:
- KEGG: C04227 <=> 4-Hydroxyphenylacetaldehyde + Ammonia
- MetaCyc: octopamine => (4-hydroxyphenyl)acetaldehyde + ammonium
- Rhea: (R)-octopamine = (4-hydroxyphenyl)acetaldehyde + NH4(+)
- ModelSEED: Octopamine = NH3 + 4-Hydroxyphenylacetaldehyde
- ModelSEED: Octopamine = 4-Hydroxyphenylacetaldehyde + NH4+

Names: 1-(4-hydroxyphenyl)-2-aminoethanol hydro-lyase [deaminating; (4-hydroxyphenyl)acetaldehyde-forming]; octopamine hydro-lyase (deaminating); (4-hydroxyphenyl)acetaldehyde-forming]; 1-(4-hydroxyphenyl)-2-aminoethanol hydro-lyase [deaminating; 1-(4-hydroxyphenyl)-2-aminoethanol hydro-lyase [deaminating, (4-hydroxyphenyl)acetaldehyde-forming]; Octopamine hydro-lyase (deaminating); R03358; octopamine dehydratase; octopamine hydrolyase
EC numbers: 4.2.1.87 (octopamine dehydratase)
Source identifiers: KEGG R03358, MetaCyc OCTOPAMINE-DEHYDRATASE-RXN, Rhea 18173, ModelSEED rxn02411, ModelSEED rxn44203
MetaNetX MNXR108118
